N-[(3R)-3-hydroxyhexadecanoyl]-glycine + hexadecanoyl-[ACP] = N-[(3R)-3-(hexadecanoyloxy)hexadecanoyl]-glycine + holo-[ACP]
Rhea reaction RHEA:80959

Participants:
- N-[(3R)-3-hydroxyhexadecanoyl]-glycine [N2-[(3R)-3-hydroxyhexadecanoyl]-glycinate]: CHEBI:231743; formula C18H34NO4, charge -1; SMILES CCCCCCCCCCCCC[C@@H](O)CC(=O)NCC(=O)[O-]
- hexadecanoyl-[ACP]: GENERIC:9652; reactive part O-(S-hexadecanoylpantetheine-4'-phosphoryl)-L-serine residue (CHEBI:78483)
- N-[(3R)-3-(hexadecanoyloxy)hexadecanoyl]-glycine [N2-[(3R)-3-(hexadecanoyloxy)hexadecanoyl]-glycinate]: CHEBI:231745; formula C34H64NO5, charge -1; SMILES CCCCCCCCCCCCCCCC(=O)O[C@H](CCCCCCCCCCCCC)CC(=O)NCC(=O)[O-]
- holo-[ACP]: GENERIC:9685; reactive part O-(pantetheine-4'-phosphoryl)-L-serine residue (CHEBI:64479)
Reaction SMILES (left to right): CCCCCCCCCCCCC[C@@H](O)CC(=O)NCC(=O)[O-].*N[C@@H](COP(=O)([O-])OCC(C)(C)[C@@H](O)C(=O)NCCC(=O)NCCSC(=O)CCCCCCCCCCCCCCC)C(*)=O>>CCCCCCCCCCCCCCCC(=O)O[C@H](CCCCCCCCCCCCC)CC(=O)NCC(=O)[O-].*N[C@@H](COP(=O)([O-])OCC(C)(C)[C@@H](O)C(=O)NCCC(=O)NCCS)C(*)=O
Status: approved, chemically balanced.
Cross-references: MetaCyc RXN-20867
Specific form of: a lyso-glycine lipid + a fatty acyl-[ACP] = a glycine lipid + holo-[ACP] (RHEA:80951)

Enzymes curated in Swiss-Prot (2 proteins, 2 organisms):
- Bacteroides thetaiotaomicron (strain ATCC 29148 / DSM 2079 / JCM 5827 / CCUG 10774 / NCTC 10582 / VPI-5482 / E50): glsA, Lyso-glycine lipid O-acyltransferase (Q8A248; physiological direction left-to-right; curator inference; PMID:30367006)
- Phocaeicola vulgatus (strain ATCC 8482 / DSM 1447 / JCM 5826 / CCUG 4940 / NBRC 14291 / NCTC 11154) (Bacteroides vulgatus): glsA, Lyso-glycine lipid O-acyltransferase (A6L080; physiological direction left-to-right; curator inference; PMID:30367006)

Literature: PMID:30367006
